Candidate Homo sapiens genes, from OCR of the figure and alias matching: TRADD, TNF, TRAF2, ELK1, PAX6, DAXX, MAX, MTOR, ATR, BCL2, BRCA1, MYC
Candidate Mus musculus genes, from OCR of the figure and alias matching: Tradd, Tnf, Traf2, Elk1, Pax6, Fasl, Daxx, Max, Mtor, Atr, ras, Bcl2, Brca1, Myc, pk

Caption: Schematic diagram of protein phosphorylation signaling pathway of the extracellular signal‐regulated kinase (ERK), P38, c‐Jun N‐terminal kinase (JNK), apoptosis signal‐regulating kinase (ASK), and Cdc2‐like kinase 2 (CLK2) families in CMGC (cyclin‐dependent kinases, mitogen‐activated protein kinases, glycogen synthase kinases, and Cdc2‐like kinases) group.
Paper: Role of protein phosphorylation in cell signaling, disease, and the intervention therapy. Kun Pang, et al. MedComm (2020). 2022 Dec;3(4):e175. PMC9632491, F3
Pathway figure: Protein phosphorylation in cell signaling, disease, and the intervention therapy
